# malonyl-CoA:anthocyanidin-3-O-beta-D-glucoside 6''-O-malonyltransferase
KEGG reaction R06801

[Equation]
Pelargonidin 3-O-glucoside + Malonyl-CoA <=> Pelargonidin 3-O-(6-O-malonyl-beta-D-glucoside) + CoA

[Compounds]
- CoA (C00010, C21H36N7O16P3S)
- Malonyl-CoA (C00083, C24H38N7O19P3S)
- Pelargonidin 3-O-glucoside (C12137, C21H21O10)
- Pelargonidin 3-O-(6-O-malonyl-beta-D-glucoside) (C12642, C24H23O13)

[Substrate-product pairs]
- CoA / Malonyl-CoA (RC00004)
- Pelargonidin 3-O-glucoside / Pelargonidin 3-O-(6-O-malonyl-beta-D-glucoside) (RC00041)

[Pathways]
- Anthocyanin biosynthesis (map00942)

[Enzymes]
- anthocyanin 6''-O-malonyltransferase (EC 2.3.1.171)

[Orthologs]
- anthocyanin 3-O-glucoside-6''-O-malonyltransferase (3MaT1, K12931)

[Comment]
- anthocyanin 6''-O-malonyltransferase
